NCOA6: pathway-derived functional interactions
Reactome functional interaction network. Organism: Homo sapiens.

NCOA6 acts on [catalysis, same complex, same reaction, shared input] EP300, H3-3A, H3C1, H3C15, H4C1, NCOA3, POLR2A, POLR2B, POLR2C, POLR2D, POLR2E, POLR2F, POLR2G, POLR2H, POLR2I, POLR2J, POLR2K, POLR2L.
NCOA6 acts on [catalysis, same complex, shared input] RARA, RARG.
NCOA6 acts on [catalysis, shared input] EED, EZH2, RBBP4, RBBP7, SUZ12.
NCOA6 acts on and is acted on by [activation, catalysis, shared input] AJUBA.
NCOA6 acts on and is inhibited (-) by [activation, catalysis, inhibition, shared input] HDAC3, NCOR1.
NCOA6 acts on and is inhibited (-) by [activation, inhibition, same complex, same reaction, shared input] EGR2.
NCOA6 acts on and is inhibited (-) by [activation, inhibition, shared input] NCOR2.
NCOA6 acts on and is inhibited (-) by [activation, inhibition] AHRR, GPS2, HOXB3, MTF1, NR1D1, NR1H2, NR1H3, NR1H4, RXRB.
NCOA6 acts on and is inhibited (-) by [catalysis, inhibition, same complex, same reaction, shared input] RXRA.
NCOA6 is acted on by [activation] HOXA1.
NCOA6 is acted on by [expression control, same complex, same reaction, shared input] PPARG.
NCOA6 is acted on by [expression control, same reaction] AR.
NCOA6 is acted on by [expression control] USF1.
NCOA6 is functionally linked, without direction, to [same complex, same reaction, shared input] ASH2L, CCNC, CDK8, CREBBP, DPY30, HOXB1, KDM6A, KMT2C, KMT2D, MED1, MED10, MED12, MED13, MED14, MED16, MED17, MED20, MED23, MED24, MED27, MED30, MED31, MED4, MED6, MED7, MEIS1, PAGR1, PAXIP1, PBX1, PKNOX1, PPARGC1A, PPARGC1B, RBBP5, WDR5.
NCOA6 is functionally linked, without direction, to [same complex, shared input] CTCF, JUN, MAFB, NCOA4, PAX6, PPARA, RARB, YY1.
NCOA6 is functionally linked, without direction, to [same reaction] AHR, BMAL1, CDK19, CLOCK, CNOT6, CNOT9, ESRRA, FAM120B, HELZ2, MED11, MED13L, MED15, MED18, MED19, MED21, MED22, MED25, MED26, MED28, MED29, MED8, MED9, NFYA, NFYB, NFYC, NPAS2, NRF1, PIAS2, RORA, SP1, SREBF1, SREBF2, THRAP3, ZNF335.
NCOA6 is functionally linked, without direction, to [shared input] FABP1, PCGF2, SIN3A, SIN3B.
NCOA6 is inhibited by (-) [inhibition, same complex, same reaction, shared input] NCOA1, NCOA2.
NCOA6 is inhibited by (-) [inhibition, same complex, shared input] TBL1X, TBL1XR1.
NCOA6 is inhibited by (-) [inhibition] ARNT, ARNT2, CDK5.